Organism: Mus musculus

Ligands in cell-cell communication lists:
1. Slc17a6+Gls: listed by CellChatDB v2; Glutamate signalling; non-protein signaling; PMID 24155668, 31776169, 32594024
2. Slc17a6+Gls2: listed by CellChatDB v2; Glutamate signalling; non-protein signaling; PMID 24155668, 31776169, 32594024
3. Slc17a7+Gls: listed by CellChatDB v2; Glutamate signalling; non-protein signaling; PMID 24155668, 31776169, 32594024
4. Slc17a7+Gls2: listed by CellChatDB v2; Glutamate signalling; non-protein signaling; PMID 24155668, 31776169, 32594024
5. Slc17a8+Gls: listed by CellChatDB v2; Glutamate signalling; non-protein signaling; PMID 24155668, 31776169, 32594024
6. Slc17a8+Gls2: listed by CellChatDB v2; Glutamate signalling; non-protein signaling; PMID 24155668, 31776169, 32594024
7. Slc1a1+Gls: listed by CellChatDB v2; Glutamate signalling; non-protein signaling; PMID 24155668, 31776169, 32594024
8. Slc1a1+Gls2: listed by CellChatDB v2; Glutamate signalling; non-protein signaling; PMID 24155668, 31776169, 32594024
9. Slc1a2+Gls: listed by CellChatDB v2; Glutamate signalling; non-protein signaling; PMID 24155668, 31776169, 32594024
10. Slc1a2+Gls2: listed by CellChatDB v2; Glutamate signalling; non-protein signaling; PMID 24155668, 31776169, 32594024
11. Slc1a3+Gls: listed by CellChatDB v2; Glutamate signalling; non-protein signaling; PMID 24155668, 31776169, 32594024
12. Slc1a3+Gls2: listed by CellChatDB v2; Glutamate signalling; non-protein signaling; PMID 24155668, 31776169, 32594024
13. Slc1a6+Gls: listed by CellChatDB v2; Glutamate signalling; non-protein signaling; PMID 24155668, 31776169, 32594024
14. Slc1a6+Gls2: listed by CellChatDB v2; Glutamate signalling; non-protein signaling; PMID 24155668, 31776169, 32594024
15. Slc1a7+Gls: listed by CellChatDB v2; Glutamate signalling; non-protein signaling; PMID 24155668, 31776169, 32594024
16. Slc1a7+Gls2: listed by CellChatDB v2; Glutamate signalling; non-protein signaling; PMID 24155668, 31776169, 32594024

Receptor: Grin1+Grin2b